maleate hydratase
EC 4.2.1.31
Class: Lyases > Carbon-oxygen lyases > Hydro-lyases
Systematic name: (R)-malate hydro-lyase (maleate-forming)
Also called: D-malate hydro-lyase; malease; (R)-malate hydro-lyase

Reaction
  (R)-malate = maleate + H2O

Reactions in KEGG
  (R)-Malate <=> Maleic acid + H2O (R02419)

Substrates
  (R)-malate

Products
  maleate; H2O

Pathways
  Butanoate metabolism (map00650)
  Metabolic pathways (map01100)

History
  EC 4.2.1.31 created 1972

References
  Britten JS et al. Anion activation of maleate hydratase. Biochim Biophys Acta 185:220-7 (1969) PMID:5796106
  SACKS W and JENSEN CO. Malease, a hydrase from corn kernels. J Biol Chem 192:231-6 (1951) PMID:14917669
